Organism: Escherichia coli (strain SE11)

Regulator: HTH-type transcriptional regulator BetI, gene betI (ECSE_0334), UniProt B6I093
  Function: Repressor involved in the biosynthesis of the osmoprotectant glycine betaine. It represses transcription of the choline transporter BetT and the genes of BetAB involved in the synthesis of glycine betaine (By similarity).

Sub-pathway: betaine aldehyde from choline (cytochrome c reductase route)
Step 1 of 1: Oxygen-dependent choline dehydrogenase, gene betA (ECSE_0332), UniProt B6I074, EC 1.1.99.1, 1.2.1.8
  choline + A = betaine aldehyde + AH2 [RHEA:17433]
  betaine aldehyde + NAD(+) + H2O = glycine betaine + NADH + 2 H(+) [RHEA:15305]
  Cofactors: FAD
  Evidence for the pathway: by sequence model

Sub-pathway: betaine from betaine aldehyde
Step 1 of 1: Betaine aldehyde dehydrogenase, gene betB (ECSE_0333), UniProt B6I075, EC 1.2.1.8
  betaine aldehyde + NAD(+) + H2O => glycine betaine + NADH + 2 H(+) [RHEA:15305]
  Cofactors: K(+)
  Function: Involved in the biosynthesis of the osmoprotectant glycine betaine. Catalyzes the irreversible oxidation of betaine aldehyde to the corresponding acid.
  Evidence for the pathway: by sequence model

Pathway: betaine biosynthesis via choline pathway (amine and polyamine biosynthesis) in Escherichia coli (strain SE11).
